# ygiF-glnE

Organism: Escherichia coli K-12 MG1655
Source: RegulonDB 14.5
Location: 3196801-3200965, reverse strand
Promoter sequences: the transcription start is the capital letter

Genes in order:
1. ygiF (b3054): inorganic triphosphatase
2. glnE (b3053): fused glutamine synthetase deadenylase/glutamine synthetase adenylyltransferase

Transcription units:
- ygiF, glnE. Strong evidence, PMID 8412694, 31964733, 21272324.
